Complex: Hras-Rgs14 complex
Organism: Rattus norvegicus
Source: CORUM 5.0

Subunits:
1. Hras
2. Rgs14